benzyloxycarbonyl-valyl-alanyl-aspartic acid
Oncorhynchus mykiss, Comparative Toxicogenomics Database, MeSH C517629

Effects on cell and tissue processes:
- benzyloxycarbonyl-valyl-alanyl-aspartic acid analog inhibits the reaction [Cadmium Chloride results in increased cell death], in Gills, Cell Line (PMID 20435356)
- benzyloxycarbonyl-valyl-alanyl-aspartic acid analog inhibits the reaction [Cadmium Chloride results in decreased plasma membrane organization], in Gills, Cell Line (PMID 20435356)
